EC 2.7.1.216: farnesol kinase (BRENDA)
BRENDA pathways: isoprenoid biosynthesis
MetaCyc pathways: farnesylcysteine salvage pathway

Bentinger, M.; Gruenler, J.; Peterson, E.; Swiezewska, E.; Dallner, G. Phosphorylation of farnesol in rat liver microsomes: properties of farnesol kinase and farnesyl phosphate kinase (1998), Arch. Biochem. Biophys., 353, 191-198.
Organisms: Rattus norvegicus
Substrates and products: ATP + (2E,6E)-farnesol -> ADP + (2E,6E)-farnesyl phosphate (ATP, best phosphate donor); CTP + (2E,6E)-farnesol -> CDP + (2E,6E)-farnesyl phosphate; GTP + (2E,6E)-farnesol -> GDP + (2E,6E)-farnesyl phosphate
Metals and ions: Mg2+ (2 mM, about 2fold activation); Mn2+ (5 mM, optimum concentratzion, about 4fold activation)
Inhibitors (-): CHAPS (0.1%, about 50% inhibition); deoxycholate (0.05%, almost complete inhibition); EDTA (1 mM, about 50% loss of activity); EGTA (1 mM, about 50% loss of activity); octyl beta-D-glucopyranoside (0.1%, about 50% inhibition)
KM: 0.0023 mM for (2E,6E)-farnesol (pH 7.2, 37°C)
Localisation: microsome (rough and smooth I microsome, the enzmye is associated with the inner, luminal surface of the vesicles); not found in smooth II microsomes, mitochondria, peroxisomes, Golgi, or plasma membranes
Source tissue: liver

Fitzpatrick, A.H.; Bhandari, J.; Crowell, D.N. Farnesol kinase is involved in farnesol metabolism, ABA signaling and flower development in Arabidopsis (2011), Plant J., 66, 1078-1088.
Organisms: Arabidopsis thaliana
Protein: FOLK (Q67ZM7)
Substrates and products: ATP + (2E,6E)-farnesol -> ADP + (2E,6E)-farnesyl phosphate; ATP + (2E,6E)-geranylgeraniol -> ADP + (2E,6E)-geranylgeranyl phosphate; ATP + geraniol -> ADP + geranyl phosphate; CTP + (2E,6E)-farnesol -> CDP + (2E,6E)-farnesyl phosphate; GTP + (2E,6E)-farnesol -> GDP + (2E,6E)-farnesyl phosphate; phosphate donor substrates in decreasing activity: CTP, ATP, GTP and UDP. Geraniol and geranylgeraniol are phosphorylated to a lesser extent than farnesol. The enzyme does not show farnesol phosphate kinase activity; UTP + (2E,6E)-farnesol -> UDP + (2E,6E)-farnesyl phosphate
Function: physiological function (loss-of-function mutations in the FOLK gene abolish farnesol kinase activity, cause an abscisic acid-hypersensitive phenotype and promote the development of supernumerary carpels under water-stress conditions)
Expression: down-regulated (in wild-type plants, exogenous abscisic acid represses FOLK gene expression)
Localisation: chloroplast; membrane
Cloning: expression Saccharomyces cerevisiae
Names used: At5g58560; FOLK